# hsa-miR-4306

Organism: Mus musculus
Source: miRTarBase
Content: experimentally tested microRNA to target interactions; genes are those of the organism named

Weak evidence from HITS-CLIP聽, PMID 24038734 (2):
Hhip, Ago2
